Pathway: dTTP biosynthesis
Organism: African swine fever virus (strain Badajoz 1971 Vero-adapted) (Ba71V) (ASFV)

Class: Pyrimidine metabolism

Member: Thymidylate kinase, gene TMK (BA71V-034), UniProt P42490, EC 2.7.4.9
  dTMP + ATP = dTDP + ADP [RHEA:13517]
